Automatic matches of the figure's words to Homo sapiens gene names (unchecked): LYN, GRB2, SRC, BIK, BTK

Caption: Clustering of the BCR induces the assembly of a signalsome at the receptor containing Syk, BLNK and BLNK-associated molecules. The complex, in conjunction with the adaptor LAB activates signaling cascades that include the molecules Vav, Rac and Src-family kinases (such as fyn and blk). These signaling pathways activate endocytic machinery (the adaptor AP2, clathrin and actin) such that they can select cargo (receptors) for endocytosis and entry into the endocytic pathway. In our model, BCR complexes are selected for inclusion in clathrin-coated pits if they have AP2 docking sites available (YXXL). If these motifs are blocked because they are phosphoryated, or they are obscured by recruited signaling molecules, the receptor is retained on the cell surface. Through this mechanism, BCR complexes involved in signal propagation are retained on the plasma membrane and are not targeted for degradation.
Paper: Receptors, subcellular compartments and the regulation of peripheral B cell responses: the illuminating state of anergy. Marcus R. Clark, et al. Mol Immunol. ;48(11):1281-1286. PMC3089810, F2
Pathway figure: Receptors, subcellular compartments and the regulation of peripheral B cell responses: the illuminating state of anergy
